Target: CRCT1
Organism: Homo sapiens
Identifier: Q9UGL9
Protein name: Cysteine-rich C-terminal protein 1

Regulation collected from pathway and interaction resources:
- Signalling regulators without a cited paper, each acts on CRCT1: TRIM24 [PhosphoPoint]
- Binding partners, no direction known: APLP1 [HPRD, SPIKE; PMID 16169070]; CEP126 [HPRD, SPIKE; PMID 16169070]; CHD3 [HPRD, SPIKE; PMID 16169070]; EEF1A1 [HPRD, SPIKE; PMID 16169070]; IGSF21 [HPRD, SPIKE; PMID 16169070]; KRTAP10-7 [HuRI, IntAct; PMID 25416956, 32296183]; KRTAP10-8 [HuRI, IntAct; PMID 25416956, 32296183]; KRTAP10-9 [HuRI, IntAct; PMID 25416956, 32296183]; KRTAP4-12 [HuRI, IntAct; PMID 25416956, 31515488, 32296183]; KRTAP4-2 [HuRI, IntAct; PMID 25416956, 31515488, 32296183]; KRTAP4-5 [HuRI, IntAct; PMID 32296183]; KRTAP5-9 [HuRI, IntAct; PMID 25416956, 32296183]; LRIF1 [HPRD, SPIKE; PMID 16169070]; NUP62 [HuRI, IntAct; PMID 25416956, 32296183]; PTN [HPRD, SPIKE; PMID 16169070, 16713569]; RGS20 [HuRI, IntAct; PMID 25416956, 32296183]; TLE1 [HPRD, SPIKE; PMID 16169070]; VIM [HPRD, SPIKE; PMID 16169070]

Intercellular roles and location: intracellular